LINC02139 (Homo sapiens): relations recorded in Comparative Toxicogenomics Database

LINC02139 is affected by S-(1,2-dichlorovinyl)-L-cysteine [PMID 35811015]; lipopolysaccharide [PMID 35811015]; rotenone [PMID 29955902].